# T-box(Ser) regulon

Organism: Staphylococcus haemolyticus JCSC1435
Source: RegPrecise 3
Regulator type: RNA regulatory element
Size: 1 genes in 1 operons
Method: comparative genomics reconstruction; positions are relative to the first gene's start codon

Regulated operons:
Operon serS
  Element: TGTTCGTGGGACAAG... at -282 (score 88.8)
  serS (SH0008): Seryl-tRNA synthetase (EC 6.1.1.11)

Biological process: Amino acid metabolism
Effector: Ser-tRNA
Regulator family: RF00230
Regulog: T-box(Ser) - Staphylococcaceae
